guanosine ribonucleotides de novo biosynthesis

Organisms with evidence: Glycine max, Saccharomyces cerevisiae, Escherichia coli, Homo sapiens, Salmonella enterica, Arabidopsis thaliana
Source: PlantCyc 17.0

Identifier: PWY-7221
Pathway class: Purine Riboucleotide De Novo Biosynthesis
Part of: superpathway of purine nucleotides de novo biosynthesis I
Linked pathways: GDP -> guanosine deoxyribonucleotides de novo biosynthesis I; IMP -> Inosine-5'-phosphate Biosynthesis
Expected taxonomic range: Eukaryota; Archaea; Bacteria
References: PMID 2404765

Summary:
The first purine nucleotide that is synthesized de novo is IMP. IMP is converted to XMP by the enzyme inosine 5'-monophosphate dehydrogenase, and the latter is converted to the first guanosine nucleotide, GMP, by the action of GMP synthetase, an enzyme that can use either glutamine or ammonia as substrate. GMP is phosphorylated to GDP and subsequently to GTP by the enzymes guanylate kinase and nucleoside diphosphate kinase, respectively. In bacterial systems genetic studies indicate that the majority of de novo purine biosynthetic genes are unlinked but may act as a single unit of regulation controlled by the `purR' repressor protein [PMID 2404765].

Steps:
1. IMP + H2O + NAD+ <=> XMP + NADH + H+ (EC 1.1.1.205; IMP-DEHYDROG-RXN)
   enzyme: IMP dehydrogenase [Glycine max], gene not recorded; located in plastid; evidence: PMID 11566360. Note: The cDNA encoding inosine monophosphate dehydrogenase (IMPDH) catalyzing the oxidation of inosine monophosphate (IMP) to xanthosine monophosphate (XMP) was isolated from nodules of Glycine max, recombinantly expressed in E. coli, and characterized. The cloned cDNA restored IMPDH activity in an E. coli mutant strain.
2. XMP + H2O + L-glutamine + ATP => 2 H+ + L-glutamate + GMP + pyrophosphate + AMP (EC 6.3.5.2; GMP-SYN-GLUT-RXN)
   no enzyme is linked to this step in the database
3. ATP + GMP <=> ADP + GDP (EC 2.7.4.8; GUANYL-KIN-RXN)
   enzyme: guanylate kinase [Arabidopsis thaliana], encoded by AGK1 (AT2G41880); evidence: PMID 10632732. Note: The cDNA encoding a guanylate kinase (AGK) was isolated and partially characterized from Arabidopsis thaliana. The gene (At2g41880, AGK-1) was expressed in all tissues investigated but found to be especially high in roots and leaves. The molecular function of catalyzing the reversible Mg2+-dependent transfer of the terminal phosphoryl group from ATP to GMP, or dGMP was confirmed by recombinant expression of the gene in E. coli. In addition, the AGK-1 rescued a guanylate kinase deficient mutant of yeast.
4. ATP + GDP => ADP + GTP (EC 2.7.4.6; GDPKIN-RXN)
   enzyme: nucleoside-diphosphate kinase [Arabidopsis thaliana], encoded by AT5G63310; evidence: PMID 15465053, 15561724, 12506203, 15927941. Note: The cDNA encoding nucleoside diphosphate kinase 2 (AtNDK-2) was identified from Arabidopsis thaliana and recombinant expressed in E. coli. The molecular function of catalyzing the exchange transfer of a γ-phosphoryl group from a nucleoside triphosphate to a nucleoside diphosphate was confirmed with purified recombinant protein and the structure and mode of action demonstrated in the crystallized protein. AtNDK-2 has been shown to be involved in the phytochrome mediated growth and developmental processes by interacting with the C-terminal domain of phytochrome A (PhyA). In addition AtNDK-2 takes part in cellular redox regulation by interacting with activated mitogen-activated protein kinases (MAPKs) conferring tolerance to environmental stresses such as reactive oxygen species (ROS) accumulation. Furthermore, AtNDK-2 has been reported to be involved in auxin-regulated processes, particularly through the mediation of polar auxin transport.

Genes (2): AGK1, AT5G63310
